Curated chemical-gene interactions, Comparative Toxicogenomics Database
Organism: Homo sapiens

Interactions in context:
- the compound binds to and results in decreased activity of ADORA2B protein (PMID 11906291)

Compound: 1-propyl-8-(4-sulfophenyl)xanthine (MeSH C518874)
